Curated chemical-gene interactions, Comparative Toxicogenomics Database
Organism: Rattus norvegicus

Interactions in context:
- [the compound binds to and results in decreased activity of PTGS2 protein] which results in decreased susceptibility to Streptozocin (PMID 17112505)

Compound: 1-((4-methylsulfonyl)phenyl)-3-trifluoromethyl-5-(4-fluorophenyl)pyrazole (MeSH C090859)
